Pathway figure: PI3K/AKT/mTOR and ERK signalling pathways associated with cardiac hypertrophy
Paper: Alteration in cardiac PI3K/Akt/mTOR and ERK signaling pathways with the use of growth hormone and swimming, and the roles of miR21 and miR133. Orkide Palabiyik, et al. Biomed Rep. 2019 Feb;10(2):97-106. PMC6391709, F5
Possible Homo sapiens genes, matched automatically to the figure's text: IRS1, PDK1, AKT1, PTEN, TSC1

Caption: PI3K/AKT/mTOR and ERK signalling pathways associated with cardiac hypertrophy. Signal transduction pathways critical for myosin growth include PI3K/AKT/mTOR, MAPK/ERK. The PI3K/AKT/mTOR signaling pathway has been reported to serve a regulatory role in cell growth, metabolism, survival and angiogenesis, and to govern the development and transformation of left ventricular hypertrophy. The ERK signaling pathway, the members of which belong to the MAPK family, comprises a cascade of a series of successively acting kinases that finally lead to phosphorylation and activation of terminal kinases including p38, c-Jun N-terminal kinases and ERK. miR-133 has a critical role in determining cardiomyocyte hypertrophy and miR-21 has also been implicated in the regulation of cardiac fibrosis and cardiac muscle contractility, and has been shown to negatively regulate phosphatase and tensin homolog (PTEN) gene expression. PI3K, phosphoinositide-3-kinase; AKT, serine/threonine protein kinase; mTOR, mechanistic target of rapamycin; MAPK, mitogen-activated protein kinase; ERK, extracellular signal-regulated kinase; Ang II, angiotensin II; DAG, diacylglycerol; Et, endothelin; FGF, fibroblast growth factor; G, G protein; IGF, insulin-like growth factor; IP3, inositol 1,4,5-triphosphate; MEK, MAP kinase kinase; NFAT, nuclear factor of activated T cells; PKC, protein kinase C; PLC, phospholipase C; RAF, mitogen-activated protein (MAP) kinase kinase kinase; RAS, monomeric GTPase.
